A biochemical reaction

[Equation]
D-Altritol + NAD+ <=> D-Tagatose + NADH + H+

[Compounds]
* NAD+ (C00003, C21H28N7O14P2)
* NADH (C00004, C21H29N7O14P2)
* H+ (C00080, H)
* D-Tagatose (C00795, C6H12O6)
* D-Altritol (C21524, C6H14O6)

[Substrate-product pairs]
* D-Tagatose / D-Altritol (RC00102)

The reaction described above: D-altritol:NAD+ 5-oxidoreductase
KEGG reaction R11638

[Enzymes]
* D-altritol 5-dehydrogenase (EC 1.1.1.407)

[Cross-references]
* RHEA: 51711
